Organism: Legionella pneumophila (strain Lens)

Sub-pathway: D-ribose 5-phosphate from D-ribulose 5-phosphate (non-oxidative stage)
Step 1 of 1: Ribose-5-phosphate isomerase A, gene rpiA (lpl0093), UniProt Q5X0C7, EC 5.3.1.6
  aldehydo-D-ribose 5-phosphate = D-ribulose 5-phosphate [RHEA:14657]
  Function: Catalyzes the reversible conversion of ribose-5-phosphate to ribulose 5-phosphate.
  Evidence for the pathway: by sequence model

Pathway: pentose phosphate pathway (carbohydrate degradation) in Legionella pneumophila (strain Lens).
